Grm1 (glutamate metabotropic receptor 1)
Rattus norvegicus, PhosphoSitePlus regulatory sites

Protein type: GPCR, family 3; Membrane protein, integral; Membrane protein, multi-pass; Receptor, GPCR
UniProt: P23385

Modified sites with a known effect (2):
- T695 phosphorylation: GSKKKICtRKPRFMS | domain 7tm_3 | function: receptor desensitization, altered | note: Rapid desensitization of mGluR1 is dependent on T695 phosphorylation. | PMID 10823959
- T871 phosphorylation: KLPCRSNtFLNIFRR | function: receptor desensitization, induced; molecular association, regulation | protein binding: CAMK2A (induced) | PMID 23426668
